Caption: Acetyl-CoA oxidization and leucine biosynthesis. The first and second carbons of leucine originate from the first and second carbons of acetyl-CoA. Acetyl-CoA can be reversibly oxidized via an alternative pathway. C1 is 5,10-Me-THF. Annotated enzymes involved in acetyl-CoA oxidization are as follows: for reaction 1, methylenetetrahydrofolate dehydrogenase and methenyltetrahydrofolate cyclohydrolase; for reaction 2, formate dehydrogenase; for reaction 3, carbon monoxide dehydrogenase. *C represents the first carbon in lactate and is the labeled 13C in our experiment. #C represents the second C of lactate and is the one incorporated into the leucine COOH group via acetyl-CoA. [13C]acetyl-CoA is likely present via reversible reactions 3 and 4 from the 13CO2 and leads to some percentage of the labeled COOH in leucine.
Paper: Pathway Confirmation and Flux Analysis of Central Metabolic Pathways in Desulfovibrio vulgaris Hildenborough using Gas Chromatography-Mass Spectrometry and Fourier Transform-Ion Cyclotron Resonance Mass Spectrometry  . Yinjie Tang, et al. J Bacteriol. 2007 Feb;189(3):940-949. PMC1797301, F4
Pathway figure: Acetyl-CoA oxidization and leucine biosynthesis
